Relations of Homo sapiens SLC43A1 in Recon X, through Pathway Commons
These relations were computed from reaction records, so a cited paper may support only one of the underlying steps.

SLC43A1 catalyses a step that follows the step catalysed by ABCA1 [PMID 200, 10574970, 12930836, 14624363, 14770309, 14770310 and 2 more]; ACE2 [PMID 10969042, 11815627, 12930836, 14624363, 15659399]; ACY1 [PMID 9518469, 12930836, 14624363, 15659399]; BCAT1 [PMID 6933702, 9165094, 12930836, 14624363, 15659399]; BHMT [PMID 9281325, 12930836, 14624363, 15659399]; BHMT2 [PMID 9281325, 12930836, 14624363, 15659399]; CNDP2 [PMID 964683, 4074331, 12930836, 14624363, 15659399]; CPA1 [PMID 1309362, 1800960, 12930836, 14624363, 15659399]; CPA2 [PMID 1309362, 1800960, 12930836, 14624363, 15659399]; CPA6 [PMID 1309362, 1800960, 12930836, 14624363, 15659399]; DPEP1 [PMID 964683, 4074331, 12930836, 14624363, 15659399]; FASN [PMID 911815, 11004451, 11078698, 11311135, 11742806, 12930836 and 3 more]; HACD1 [PMID 8602861, 8661012, 10395894, 10721716, 12930836, 14624363 and 2 more]; HACD2 [PMID 8602861, 8661012, 10395894, 10721716, 12930836, 14624363 and 2 more]; LAP3 [PMID 1908238, 1931152, 12930836, 14624363, 15659399]; MTR [PMID 8968736, 9013615, 12930836, 14624363, 15659399]; OXSM [PMID 911815, 11004451, 11078698, 11311135, 11742806, 12930836 and 3 more]; SLC22A5 [PMID 10747860, 10891391, 10930503, 11325958, 12930836, 14624363 and 1 more]; SLC38A1 [PMID 1348489, 1376926, 7534987, 8954799, 10391915, 10747860 and 12 more]; SLC38A2 [PMID 10747860, 10891391, 10930503, 11325958, 12930836, 14624363 and 1 more]; SLC38A4 [PMID 1348489, 1376926, 7534987, 8954799, 10391915, 10891391 and 10 more]; SLC3A1 [PMID 10958334, 11546643, 12930836, 14624363, 15659399, 18195088 and 1 more]; SLC3A2 [PMID 200, 1348489, 1376926, 7534987, 8954799, 10391915 and 17 more]; SLC6A14 [PMID 1348489, 1376926, 7534987, 8954799, 10391915, 10747860 and 15 more]; SLC7A1 [PMID 1348489, 1376926, 7534987, 8954799, 10391915, 10891391 and 10 more].
SLC43A1 catalyses a step that follows the step catalysed by SLC7A2 [PMID 1348489, 1376926, 7534987, 8954799, 10391915, 10891391 and 10 more]; SLC7A3 [PMID 1348489, 1376926, 7534987, 8954799, 10391915, 10891391 and 10 more]; SLC7A5 [PMID 12634921, 12930836, 14624363, 14770309, 14770310, 15659399 and 1 more]; SLC7A6 [PMID 11546643, 12930836, 14624363, 14770309, 14770310, 15659399 and 1 more]; SLC7A7 [PMID 11546643, 12930836, 14624363, 15659399, 18195088]; SLC7A8 [PMID 200, 10574970, 12930836, 14624363, 14770309, 14770310 and 2 more]; SLC7A9 [PMID 10958334, 11546643, 12930836, 14624363, 15659399, 18195088 and 1 more]; TPSAB1 [PMID 1800960, 12930836, 14624363, 15659399]; TPSB2 [PMID 1800960, 12930836, 14624363, 15659399]; TPSD1 [PMID 1800960, 12930836, 14624363, 15659399].
SLC43A1 catalyses a step that precedes the step catalysed by ABCA1 [PMID 200, 10574970, 12930836, 14624363, 14770309, 14770310 and 2 more]; ACE2 [PMID 10969042, 11815627, 12930836, 14624363, 15659399]; ACY1 [PMID 9518469, 12930836, 14624363, 15659399]; BCAT1 [PMID 6933702, 9165094, 12930836, 14624363, 15659399]; CNDP2 [PMID 964683, 4074331, 12930836, 14624363, 15659399]; CPA1 [PMID 1309362, 1800960, 12930836, 14624363, 15659399]; CPA2 [PMID 1309362, 1800960, 12930836, 14624363, 15659399]; CPA6 [PMID 1309362, 1800960, 12930836, 14624363, 15659399]; DPEP1 [PMID 964683, 4074331, 12930836, 14624363, 15659399]; LAP3 [PMID 1908238, 1931152, 12930836, 14624363, 15659399]; MAT1A [PMID 12930836, 14624363, 15659399]; MAT2A [PMID 12930836, 14624363, 15659399]; MAT2B [PMID 12930836, 14624363, 15659399]; SLC22A5 [PMID 10747860, 10891391, 10930503, 11325958, 12930836, 14624363 and 1 more]; SLC38A1 [PMID 1348489, 1376926, 7534987, 8954799, 10391915, 10747860 and 12 more]; SLC38A2 [PMID 10747860, 10891391, 10930503, 11325958, 12930836, 14624363 and 1 more]; SLC38A4 [PMID 1348489, 1376926, 7534987, 8954799, 10391915, 10891391 and 10 more]; SLC3A1 [PMID 10958334, 11546643, 12930836, 14624363, 15659399, 18195088 and 1 more]; SLC3A2 [PMID 200, 1348489, 1376926, 7534987, 8954799, 10391915 and 17 more]; SLC6A14 [PMID 1348489, 1376926, 7534987, 8954799, 10391915, 10747860 and 15 more]; SLC7A1 [PMID 1348489, 1376926, 7534987, 8954799, 10391915, 10891391 and 10 more]; SLC7A2 [PMID 1348489, 1376926, 7534987, 8954799, 10391915, 10891391 and 10 more]; SLC7A3 [PMID 1348489, 1376926, 7534987, 8954799, 10391915, 10891391 and 10 more]; SLC7A5 [PMID 12634921, 12930836, 14624363, 14770309, 14770310, 15659399 and 1 more]; SLC7A6 [PMID 11546643, 12930836, 14624363, 14770309, 14770310, 15659399 and 1 more].
SLC43A1 catalyses a step that precedes the step catalysed by SLC7A7 [PMID 11546643, 12930836, 14624363, 15659399, 18195088]; SLC7A8 [PMID 200, 10574970, 12930836, 14624363, 14770309, 14770310 and 2 more]; SLC7A9 [PMID 10958334, 11546643, 12930836, 14624363, 15659399, 18195088 and 1 more]; TPSAB1 [PMID 1800960, 12930836, 14624363, 15659399]; TPSB2 [PMID 1800960, 12930836, 14624363, 15659399]; TPSD1 [PMID 1800960, 12930836, 14624363, 15659399].
SLC43A1 controls transport of the chemical L-isoleucine [PMID 12930836, 14624363, 15659399]; L-leucine [PMID 12930836, 14624363, 15659399]; L-methionine [PMID 12930836, 14624363, 15659399]; L-valine [PMID 12930836, 14624363, 15659399].